Category: LEIGH SYNDROME DUE TO MITOCHONDRIAL COMPLEX I DEFICIENCY
Organism: Homo sapiens
Source: DisGeNet, disease

Members (15):
1. COX15, MT-ATP6, MT-ND3, MT-ND5, NARS2, NDUFA10, NDUFA9, NDUFAF5, NDUFS4, NDUFS8, NDUFV1, POLG, SCO2, SDHA, SURF1